Organism: Homo sapiens

Regulation collected from pathway and interaction resources:
- TTK (Dual specificity protein kinase TTK) inhibits [this gene product] [PhosphoSite, SIGNOR; PMID 26953350]
- Signalling regulators without a cited paper, each acts on [this gene product]: MAPK1 [iPTMnet]
- FOXP3 (Forkhead box protein P3) regulates transcription of [this gene product] [HTRIdb; PMID 20554955]
- STAT6 (Signal transducer and activator of transcription 6) regulates transcription of [this gene product] [PAZAR; PMID 21828071]
- Transcription factors without a cited paper, each regulates transcription of [this gene product]: E2F1 [PAZAR, RegNetwork, TRED, DoRothEA confidence A]
- Phosphorylation at Thr751 by TTK [PhosphoSite]
- Phosphorylation at Thr944 by TTK [PhosphoSite]
- Phosphorylation at Thr1007 by TTK [PhosphoSite]

Intercellular roles and location: intracellular

Target: ARHGEF17
Identifier: Q96PE2
Protein name: Rho guanine nucleotide exchange factor 17